MIR711 (Homo sapiens): relations recorded in Comparative Toxicogenomics Database

MIR711 is affected by Radon [PMID 23294299].